CTNNB1 S37 mutants aren't phosphorylated

Organism: Homo sapiens
Source: Reactome R-HSA-5358749

S37 mutations of beta-catenin interfere with GSK3 phosphorylation and stabilize the protein, resulting in enhanced WNT pathway signaling (Nhieu et al, 1999; Clements et al, 2002; reviewed in Polakis, 2000). S37 mutations have been identified in cancers of the brain, liver, ovary and large intestine, among others (reviewed in Polakis, 2000).
PMID: 12067995, 10921899, 10487827

Parent pathway: Signaling by CTNNB1 phospho-site mutants

Steps:

(1) CTNNB1 S37 mutants aren't phosphorylated by GSK3beta
Failed reaction: it does not take place, and no products form. Normal inputs: pT41,S45-CTNNB1 S37 mutants:Axin:GSK3:CK1alpha:APC:PP2A:AMER1 complex + ATP
Takes place in: cytosol
S37 mutations of beta-catenin interfere with GSK3 phosphorylation and stabilize the protein, resulting in enhanced WNT pathway signaling (Nhieu et al, 1999; Clements et al, 2002; reviewed in Polakis, 2000). S37 mutations have been identified in cancers of the brain, liver, ovary and large intestine, among others (reviewed in Polakis, 2000).
Where:
  pT41,S45-CTNNB1 S37 mutants:Axin:GSK3:CK1alpha:APC:PP2A:AMER1 complex = complex of AXIN:GSK3:CK1alpha:ub-APC:PP2A:AMER1 complex, pT41,S45-CTNNB1 S37 mutants
  AXIN:GSK3:CK1alpha:ub-APC:PP2A:AMER1 complex = complex of GSK3B, PP2A, AXIN1, K63polyUb-APC, AMER1, CSNK1A1
  PP2A = complex of PP2A regulatory subunit B56, PP2A-catalytic subunit C, PP2A-subunit A
  PP2A regulatory subunit B56 = any of PPP2R5A, PPP2R5B, PPP2R5D, PPP2R5C, PPP2R5E
  PP2A-catalytic subunit C = any of PPP2CA, PPP2CB
  PP2A-subunit A = any of PPP2R1A, PPP2R1B
  K63polyUb-APC: with ubiquitinylated lysine
  pT41,S45-CTNNB1 S37 mutants = any of pT41,S45-CTNNB1 S37A, pT41,S45-CTNNB1 S37C, pT41,S45-CTNNB1 S37F, pT41,S45-CTNNB1 S37P, pT41,S45-CTNNB1 S37Y
  pT41,S45-CTNNB1 S37A: with O-phospho-L-serine at 45, O-phospho-L-threonine at 41
  pT41,S45-CTNNB1 S37C: with O-phospho-L-serine at 45, O-phospho-L-threonine at 41
  pT41,S45-CTNNB1 S37F: with O-phospho-L-serine at 45, O-phospho-L-threonine at 41
  pT41,S45-CTNNB1 S37P: with O-phospho-L-serine at 45, O-phospho-L-threonine at 41
  pT41,S45-CTNNB1 S37Y: with O-phospho-L-serine at 45, O-phospho-L-threonine at 41
PMID: 12067995, 10921899, 10487827

Members (15): AMER1, APC, AXIN1, CSNK1A1, CTNNB1, GSK3B, PPP2CA, PPP2CB, PPP2R1A, PPP2R1B, PPP2R5A, PPP2R5B, PPP2R5C, PPP2R5D, PPP2R5E